DNAJA1, DnaJ (Hsp40) homolog, subfamily A, member 1 (Homo sapiens)

Lipid-related gene in the LIPID MAPS Proteome Database (LMP006491). Gene ID 3301. UniProt P31689.

Synonyms: DJ-2; DjA1; HDJ2; HSDJ; HSJ2; HSPF4; NEDD7; hDJ-2
Alternate names: dnaJ homolog subfamily A member 1; HSJ-2; human DnaJ protein 2; heat shock protein J2; dnaJ protein homolog 2; heat shock 40 kDa protein 4; heat shock protein, DNAJ-like 2; neural precursor cell expressed, developmentally down-regulated 7
Map Location: 9p13.3
Function: Co-chaperone for HSPA8/Hsc70 (PubMed:10816573). Stimulates ATP hydrolysis, but not the folding of unfolded proteins mediated by HSPA1A (in vitro) (PubMed:24318877). Plays a role in protein transport into mitochondria via its role as co- chaperone. Functions as co-chaperone for HSPA1B and negatively regulates the translocation of BAX from the cytosol to mitochondria in response to cellular stress, thereby protecting cells against apoptosis (PubMed:14752510). Promotes apoptosis in response to cellular stress mediated by exposure to anisomycin or UV (PubMed:24512202). {ECO
Induction: Up-regulated by heat shock.
Similarity: Contains 1 CR-type zinc finger.
Similarity: Contains 1 J domain.
Subcellular Location: Membrane ; Lipid-anchor . Cytoplasm {ECO
Subunit: Identified in a complex with HSPA1B and BAX.
Tissue Specificity: Ubiquitous. Isoform 2 is highly expressed in testis and lung, but detected at low levels in thymus, prostate, colon and liver. {ECO
KEGG pathways: Protein processing in endoplasmic reticulum
GO function: ATP binding (IEA); chaperone binding (IDA); G-protein coupled receptor binding (IPI); Hsp70 protein binding (IDA); low-density lipoprotein particle receptor binding (IDA); metal ion binding (IEA); ubiquitin protein ligase binding (IPI)
GO process: androgen receptor signaling pathway (IEA); DNA damage response, detection of DNA damage (IEA); negative regulation of apoptotic process (IMP); negative regulation of JUN kinase activity (IMP); negative regulation of protein ubiquitination (IDA); positive regulation of apoptotic process (IMP); protein folding (TAS); protein localization to mitochondrion (IMP); regulation of protein transport (IDA); response to heat (IEA); response to unfolded protein (TAS); spermatogenesis (IEA); sperm motility (IEA)
GO component: cytoplasmic side of endoplasmic reticulum membrane (TAS); cytosol (IDA); extracellular vesicular exosome (IDA); membrane (IDA); mitochondrion (IEA); nucleus (IEA)
Domains: Chaperone DnaJ; Chaperone DnaJ, C-terminal; DnaJ domain, conserved site; DnaJ_domain; HSP40/DnaJ peptide-binding; Heat shock protein DnaJ, cysteine-rich domain